Methoxsalen (cpd01283) in ModelSEED biochemistry

formula C12H8O4, charge 0, mass 216.0; SMILES COc1c2occc2cc2ccc(=O)oc12; InChIKey QXKHYNVANLEOEG-UHFFFAOYSA-N

Synonyms: 6-hydroxy-7-methoxy-5-benzofuranacrylic acid delta-lactone; 8-MOP; 8-MP; 8-Methoxyfuranocoumarin; 8-Methoxypsoralen; 8-methoxy-2',3',6,7-furocoumarin; 8-methoxy-4',5':6,7-furocoumarin; 8-methoxy-[furano-3'.2':6.7-coumarin]

KEGG C01864; MetaCyc CPD-13042; ChEBI 18358

Formed in:
- S-Adenosyl-L-methionine + Xanthotoxol <=> S-Adenosyl-homocysteine + H+ + Methoxsalen (rxn02136, EC 2.1.1.70, 2.1.1.93)
Consumed in:
- O2 + Methoxsalen + reduced [NADPH--hemoprotein reductase] <=> H2O + 2 H+ + 5-Hydroxyxanthotoxin + oxidized [NADPH--hemoprotein reductase] (rxn54399)
- O2 + Methoxsalen + Reduced flavin <=> H2O + 2 H+ + 5-Hydroxyxanthotoxin + Flavin (rxn57607)